A lipid-related gene of Homo sapiens (LIPID MAPS Proteome Database).

EC Number: 1.1.1.8
Summary: This gene encodes a member of the NAD-dependent glycerol-3-phosphate dehydrogenase family. The encoded protein plays a critical role in carbohydrate and lipid metabolism by catalyzing the reversible conversion of dihydroxyacetone phosphate (DHAP) and reduced nicotine adenine dinucleotide (NADH) to glycerol-3-phosphate (G3P) and NAD+. The encoded cytosolic protein and mitochondrial glycerol-3-phosphate dehydrogenase also form a glycerol phosphate shuttle that facilitates the transfer of reducing equivalents from the cytosol to mitochondria. Mutations in this gene are a cause of transient infantile hypertriglyceridemia. Alternatively spliced transcript variants encoding multiple isoforms have been observed for this gene. [provided by RefSeq, Mar 2012]
Catalytic Activity: sn-glycerol 3-phosphate + NAD(+) = glycerone phosphate + NADH.
Disease: Hypertriglyceridemia, transient infantile (HTGTI) [MIM
Enzyme Regulation: Inhibited by zinc ions and sulfate.
Similarity: Belongs to the NAD-dependent glycerol-3-phosphate dehydrogenase family.
Subcellular Location: Cytoplasm.
Subunit: Homodimer.
KEGG pathways: Glycerophospholipid metabolism
BioCyc pathways: glycerol-3-phosphate shuttle
Reactome pathways: Glycerophospholipid biosynthesis; Synthesis of PA
GO function: glycerol-3-phosphate dehydrogenase activity (IEA); glycerol-3-phosphate dehydrogenase [NAD+] activity (TAS); NAD binding (IEA)
GO process: cellular lipid metabolic process (TAS); cellular response to cAMP (IEA); cellular response to tumor necrosis factor (IEA); gluconeogenesis (IEA); glycerol-3-phosphate catabolic process (IEA); glycerophosphate shuttle (IEA); glycerophospholipid biosynthetic process (TAS); NADH oxidation (IEA); phosphatidic acid biosynthetic process (TAS); phospholipid metabolic process (TAS); positive regulation of glycolytic process (IEA); small molecule metabolic process (TAS); triglyceride biosynthetic process (TAS)
GO component: cytosol (TAS); extracellular vesicular exosome (IDA); glycerol-3-phosphate dehydrogenase complex (IEA); mitochondrion (IEA)
Domains: 6-phosphogluconate dehydrogenase, C-terminal-like; Dehydrogenase, multihelical; Glycerol-3-phosphate dehydrogenase, NAD-dependent; Glycerol-3-phosphate dehydrogenase, NAD-dependent, C-terminal; Glycerol-3-phosphate dehydrogenase, NAD-dependent, N-terminal; Glycerol-3-phosphate dehydrogenase, NAD-dependent, eukaryotic; NAD(P)-binding domain

The entry described above is GPD1, glycerol-3-phosphate dehydrogenase 1 (soluble) (Homo sapiens).